A compound

Properties:
- Formula: C6H17O21P5
- Exact mass: 579.8950
- Mol weight: 580.06

The compound described above: myo-Inositol pentakisphosphate
KEGG compound C15991

Comment:
- Generic compound in reaction hierarchy

Cross-references:
- PubChem: 47205304
- PDB-CCD: 5MY[PDBj] K7V[PDBj]
- NIKKAJI: J2.799.873I
